ureidoglycine carbamoyltransferase
Rhea reaction RHEA:69388

Enzyme classification: EC 2.1.3.16, ureidoglycine carbamoyltransferase
Equation: (S)-2-ureidoglycine + carbamoyl phosphate = allantoate + phosphate + H(+)
Left side:
- (S)-2-ureidoglycine [(S)-2-ureidoglycine zwitterion]: CHEBI:59947; formula C3H7N3O3, charge 0; SMILES NC(=O)N[C@H]([NH3+])C(=O)[O-]
- carbamoyl phosphate [carbamoyl phosphate(2−)]: CHEBI:58228; formula CH2NO5P, charge -2; SMILES NC(=O)OP(=O)([O-])[O-]
Right side:
- allantoate: CHEBI:17536; formula C4H7N4O4, charge -1; SMILES NC(=O)NC(NC(N)=O)C(=O)[O-]
- phosphate [hydrogenphosphate]: CHEBI:43474; formula HO4P, charge -2; SMILES O=P([O-])([O-])O
- H(+) [hydron]: CHEBI:15378; formula H, charge 1; SMILES [H+]
Reaction SMILES (left to right): NC(=O)N[C@H]([NH3+])C(=O)[O-].NC(=O)OP(=O)([O-])[O-]>>NC(=O)NC(NC(N)=O)C(=O)[O-].O=P([O-])([O-])O.[H+]
Status: approved, chemically balanced.
Cross-references: MetaCyc RXN-22464; KEGG R12703

Enzymes curated in Swiss-Prot (1 proteins, 1 organisms):
- Rubrobacter xylanophilus (strain DSM 9941 / JCM 11954 / NBRC 16129 / PRD-1): Rxyl_2847, Ureidoglycine carbamoyltransferase (Q1AS69; physiological direction right-to-left; experimental; PMID:24093154)

Literature: PMID:24093154
